COQ2 (SGD:S000005324)
Organism: Saccharomyces cerevisiae S288C
Type: Gene Ontology causal activity model

Annotated activities:
- COQ2 has 4-hydroxybenzoate polyprenyltransferase activity [PMID 1740455]
- COQ2 acts in ubiquinone biosynthetic process [PMID 15548532]
Other statements:
- COQ2 (located in mitochondrial membrane) [PMID 359053]
- COQ2 (located in mitochondrion) [PMID 16823961]